EC 1.10.3.1: catechol oxidase (BRENDA) (part 3 of 6)
Reaction: 2 catechol +

Erat, M.; Sakiroglu, H.; Kufrevioglu, O.I. Purification and characterization of polyphenol oxidase from Ferula sp. (2006), Food Chem., 95, 503-508.
Organisms: Ferula sp.
Natural substrates and products: (+)-catechin + O2 -> ?; (-)-epicatechin + O2 -> ?; 4-methylcatechol + O2 -> 4-methyl-1,2-benzoquinone + H2O; catechol + 1/2 O2 -> 1,2-benzoquinone + H2O; chlorogenic acid + O2 -> ?; polyphenol oxidase is a major enzyme responsible for the browning reaction in damaged plant tissues and fruits
Substrates and products: (-)-epicatechin + O2 -> ? (high activity); catechin + O2 -> ?; catechol + 1/2 O2 -> 1,2-benzoquinone + H2O (best substrate); dopamine + O2 -> ? (low activity); gallic acid + O2 -> ? (low activity); L-DOPA + O2 -> ? (low activity); substrate specificity, overview, no activity with L-tyrosine; pyrogallol + O2 -> ? (low activity)
Inhibitors (-): 2-mercaptoethanol (competitive); L-ascorbic acid (noncompetitive); L-cysteine chloride (competitive); Sodium diethyl dithiocarbamate (competitive); Sodium metabisulfite (competitive)
Ki: 0.0259 mM for Sodium metabisulfite (pH 7.0, stem enzyme); 0.0454 mM for Sodium diethyl dithiocarbamate (pH 7.0, stem enzyme); 0.0632 mM for 2-mercaptoethanol (pH 7.0, stem enzyme); 0.0645 mM for Sodium diethyl dithiocarbamate (pH 7.0, leaf enzyme); 0.0718 mM for L-ascorbic acid (pH 7.0, stem enzyme); 0.0815 mM for L-ascorbic acid (pH 7.0, leaf enzyme); 0.116 mM for L-cysteine chloride (pH 7.0, stem enzyme); 0.119 mM for Sodium metabisulfite (pH 7.0, leaf enzyme); 0.126 mM for L-cysteine chloride (pH 7.0, leaf enzyme); 0.138 mM for 2-mercaptoethanol (pH 7.0, leaf enzyme)
KM: 0.31 mM for (+)-catechin (pH 6.5, 30°C, stem enzyme); 0.554 mM for (+)-catechin (pH 6.5, 30°C, leaf enzyme); 0.764 mM for chlorogenic acid (pH 6.0, 20°C, leaf enzyme); 0.798 mM for (-)-epicatechin (pH 6.0, 15°C, leaf enzyme); 1.07 mM for chlorogenic acid (pH 6.0, 20°C, stem enzyme); 2.34 mM for catechol (pH 7.0, 12°C, leaf enzyme); 2.64 mM for catechol (pH 7.0, 12°C, stem enzyme); 2.89 mM for (-)-epicatechin (pH 6.0, 15°C, stem enzyme); 6.58 mM for 4-methylcatechol (pH 6.0, 25°C, leaf enzyme); 6.78 mM for 4-methylcatechol (pH 6.0, 25°C, stem enzyme)
Specific activity: substrate specificity, tissue specific activities, overview; 13.15 µmol/min/mg (purified stem enzyme); 41.6 µmol/min/mg (purified leaf enzyme)
Source tissue: leaf; root; stem
pH optimum: 6-7 (dependent on the substrate, overview)
pH range: 5-7.5
Temperature optimum: 12-30 °C (dependent on the substrate, overview)
Temperature range: 5-70 °C
pH stability: 5-7.5
Thermal stability: 30 °C (60 min, purified enzyme, 40% reduced activity); 40 °C (60 min, purified enzyme, 65% reduced activity); 50 °C (60 min, purified enzyme, complete inactivation); 60 °C (40 min, purified enzyme, irreversible denaturation)
Purification: native enzyme, 25.8fold from stem and 43.3 from leaves, by (NH4)2SO4 precipitation, dialysis, and gel filtration
Names used: polyphenol oxidase; PPO

Jang, J.; Shin, J.; Song, K. Characterization of polyphenol oxidase from Solanum tuberosum Jasim (2005), Food Sci. Biotechnol., 14, 117-122.
Organisms: Solanum tuberosum
Protein: var. Jasim, purple-flesh potato
Substrates and products: catechol + 1/2 O2 -> 1,2-benzoquinone + H2O (preferred substrate)
Metals and ions: Fe2+ (activates); Zn2+ (activates)
Inhibitors (-): ascorbic acid; Boric acid; Citric acid; Cu2+; EDTA; L-cysteine; Mg2+
KM: 21.1 mM for catechol (pH 6.5, 25°C)
Source tissue: tuber
Subunits: x * 40000, SDS-PAGE
Molecular weight: 40000 Da (x * 40000, SDS-PAGE)
pH optimum: 6.5
Temperature optimum: 25 °C
Thermal stability: 10-40 °C (quite stable, purified enzyme); 70 °C (almost complete inactivation within 30 min, purified enzyme)
Purification: native enzyme 78fold to homogeneity
Names used: polyphenol oxidase; PPO

Lim, J.; Jeong, M.; Moon, K. Purification and characterization of polyphenol oxidase in the flesh of the Fuji apple (2006), Food Sci. Biotechnol., 15, 177-182.
Organisms: Malus sp.
Protein: Fuji apple
Substrates and products: catechin + O2 -> ?; catechol + 1/2 O2 -> 1,2-benzoquinone + H2O; chlorogenic acid + O2 -> ? (preferred substrate); substrate specificity, overview, no activity with hydroquinic acid, resorcinol, and tyrosine
Inhibitors (-): epigallocatechin-3-O-gallate; gallocatechin gallate; L-cysteine; ZnSO4
Source tissue: fruit
Subunits: x * 40000, SDS-PAGE
Molecular weight: 40000 Da (x * 40000, SDS-PAGE)
pH optimum: 6.5
Temperature optimum: 35 °C
pH stability: 6 (purified enzyme, most stable at, unstable at acidic pH)
Thermal stability: 45 °C (30 min, purified enzyme, stable); 50 °C (30 min, purified enzyme, loss of 50% activity)
Purification: native enzyme by anion exchange chromatography, ammonium sulfate fractionation, hydrophobic interaction chromatography, and gel filtration
Names used: polyphenol oxidase; PPO

Dog An, S.; Turan, P.; Dog An, M.; Arslan, O.; Alkan, M. Purification and characterization of Ocimum basilicum L. polyphenol oxidase (2005), J. Agric. Food Chem., 53, 10224-10230.
Organisms: Ocimum basilicum
Substrates and products: 4-methylcatechol + O2 -> 4-methyl-1,2-benzoquinone + H2O; catechol + 1/2 O2 -> 1,2-benzoquinone + H2O; pyrogallol + O2 -> ?
KM: kinetics; 1.62 mM for catechol (pH 8.0, 25°C); 2.77 mM for 4-methylcatechol (pH 6.0, 25°C); 3.42 mM for pyrogallol (pH 9.0, 25°C)
Specific activity: 59.46 µmol/min/mg (purified enzyme)
pH optimum: 6 (with substrate 4-methylcatechol); 8 (with substrate catechol); 9 (with substrate pyrogallol)
pH range: 4-9 (pH-profile)
Temperature optimum: 20 °C (with substrate 4-methylcatechol); 40 °C (with substrate catechol); 50 °C (with substrate pyrogallol)
Temperature range: 10-60 °C
Thermal stability: heat denaturation kinetics; 55 °C (30 min, purified enzyme, loss of 50% activity); 75 °C (30 min, purified enzyme, loss of 55%, 80%, and 70% activity with substrates 4-methylcatechol, catechol, and pyrogallol, respectively)
Purification: native enzyme 11.5fold by (NH4)2SO4 precipitation, dialysis, and L-tyrosine-4-aminobenzoic acid affinity chromatography
Names used: diphenolase; polyphenol oxidase; PPO

Orenes-Pinero, E.; Garcia-Carmona, F.; Sanchez-Ferrer, A. A kinetic study of p-cresol oxidation by quince fruit polyphenol oxidase (2005), J. Agric. Food Chem., 53, 1196-1200.
Organisms: Cydonia oblonga
Protein: var. Gigante de Vranja, quince
Substrates and products: 4-methylcatechol + O2 -> 4-methyl-1,2-benzoquinone + H2O; catechol + 1/2 O2 -> 1,2-benzoquinone + H2O; the enzyme catalyzes the hydroxylation of monophenols to o-diphenols, monophenolase activity EC 1.14.18.1, and the oxidation of the o-diphenols to o-quinones, diphenolase activity EC 1.10.3.1, cross-reaction analysis, overview
KM: general kinetic mechanism, the diphenolase activity is characterized by a lag period, whose duration depends on the substrate concentration, the pH, and the presence of catalytic amounts of o-diphenol, overview; 1.2 mM for 4-methylcatechol (pH 7.0, 25°C)
Specific activity: assay optimization
Source tissue: fruit
pH optimum: 7 (assay at)
pH range: catecholase activity pH profile
Temperature optimum: 25 °C (assay at)
Purification: partially purified in a sequential two-phase system based on Triton X-114 and PEG-8000/phosphate, followed by ammonium sulfate fractionation
Names used: catecholase; dihydroxy-L-phenylalanine:oxygen oxidoreductase; diphenolase; cf. 1.14.18.1; polyphenol oxidase; PPO

Spagna, G.; Barbagallo, R.N.; Chisari, M.; Branca, F. Characterization of a tomato polyphenol oxidase and its role in browning and lycopene content (2005), J. Agric. Food Chem., 53, 2032-2038.
Organisms: Solanum lycopersicum
Protein: var. Naomi, Pizzutello, Rosa Maletto, and PO228, physicochemical properties of the different tomato varieties, overview
Natural substrates and products: PPO activity is associated with color changes associated with browning and lycopene degradation, the commercial variety Naomi is more susceptible to enzymatic browning than the local varieties Pizzutello, Rosa Maletto and PO228, due to higher PPO activity levels, lycopene is an antioxidant agent that reconstitutes the polyphenols oxidized by the action of PPO
Substrates and products: 4-methylcatechol + O2 -> 4-methyl-1,2-benzoquinone + H2O; catechol + 1/2 O2 -> 1,2-benzoquinone + H2O
Inhibitors (-): tropolone
Specific activity: analysis of browning parameters
Source tissue: fruit
pH optimum: 4.8
pH range: 4.1-4.4 (74% and 87% of maximal activity)
Temperature optimum: 40 °C
Temperature range: 30-50 °C
Storage: 4°C, 55% of the maximum activity at this cold-storage temperature
Names used: cf. EC 1.14.18.1; polyphenol oxidase; PPO

Rapeanu, G.; Van Loey, A.; Smout, C.; Hendrichx, M. Thermal and high-pressure inactivation kinetics of polyphenol oxidase in victoria grape must (2005), J. Agric. Food Chem., 53, 2988-2994.
Organisms: Vitis vinifera
Protein: ssp. satiVa, var. Victoria
Metals and ions: Cu2+ (copper-containing enzyme)
Inhibitors (-): inactivation of the enzyme in freshly prepared grape must under high hydrostatic pressure of 100-800 MPa, combined with moderate temperature (20-70°C), or atmospheric pressure conditions in a temperature range of 55-70°C, pressure and temperature act synergistically, except in the hightemperature-low-pressure region where an antagonistic effect is found, kinetics of thermal inactivation, overview
Source tissue: juice (grape must)
pH optimum: 5 (assay at)
Temperature optimum: 25 °C (assay at)
Thermal stability: inactivation of the enzyme in freshly prepared grape must under high hydrostatic pressure of 100-800 MPa, combined with moderate temperature (20-70°C), or atmospheric pressure conditions in a temperature range of 55-70°C, pressure and temperature act synergistically, except in the hightemperature-low-pressure region where an antagonistic effect is found, overview, thermal inactivation of PPO in a biphasic model
Application: the enzyme needs to be inactivated in wine production from grape must, since it causes undesirable color and turbidity modifications, which can change the stability and organoleptic characteristics of grape juice and musts, overview
Names used: polyphenol oxidase; PPO

Gandia-Herrero, F.; Nez-Atieanzar, M.J.; Cabanes, J.; Garcia-Carmona, F.; Escribano, J. Differential activation of a latent polyphenol oxidase mediated by sodium dodecyl sulfate (2005), J. Agric. Food Chem., 53, 6825-6830.
Organisms: Beta vulgaris
Substrates and products: 4-methylcatechol + O2 -> 4-methyl-1,2-benzoquinone + H2O; 4-tert-butylcatechol + O2 -> 4-tert-butyl-1,2-benzoquinone + H2O; catechol + 1/2 O2 -> 1,2-benzoquinone + H2O
Activators (+): Sodium dodecyl sulfate (differential activation of the latent enzyme)
KM: kinetic mechanism, general kinetic model
Localisation: membrane (bound); soluble
Source tissue: root
pH optimum: 5.5
pH range: 3.5-7.5
Temperature optimum: 25 °C (assay at)
Names used: diphenolase; polyphenol oxidase; PPO

Gandia-Herrero, F.; Escribano, J.; Garcia-Carmona, F. Characterization of the activity of tyrosinase on betaxanthins derived from (R)-amino acids (2005), J. Agric. Food Chem., 53, 9207-9212.
Organisms: Agaricus bisporus
Natural substrates and products: role of the enzyme in the biosynthetic scheme of betalains, overview
Substrates and products: (R)-dopaxanthin + dehydroascorbic acid + O2 -> (R)-dopaxanthin quinone + L-ascorbic acid + H2O ((R)-dopaxanthin is a pigment, the reaction rate on the (R)-isomer of dopaxanthin is 1.9fold lower than that for the (S)-isomer; product: quantitative product analysis); (R)-tyrosine-betaxanthin + L-DOPA + O2 -> (R)-dopaxanthin + dopaquinone + H2O (i.e. (R)-portulacaxanthin II, the activity of the enzyme is not restricted to betaxanthins derived from (S)-amino acids; product: ( R)-dopaxanthin is a pigment, quantitative product analysis); stereospecificity, and monophenolase and diphenolase activities and specificities dependent on conditions, overview
Metals and ions: Cu2+ (copper-containing enzyme)
Source tissue: commercial preparation
pH optimum: 6 (assay at)
Temperature optimum: 25 °C (assay at)
Application: tyrosinase is an important enzyme in the food industry because during the processing of fruits and vegetables any wounding may cause cell disruption and lead to quinone formation, the enzymatic browning implies a considerable economic loss in the commercial production of fruits and vegetables, the appearance of food and beverages may be affected, as may the taste and its nutritional value, often decreasing the quality of the final product
Names used: diphenolase; monophenol, o-diphenol:oxygen oxidoreductase; cf. EC 1.14.18.1; tyrosinase

Matsuura, R.; Ukeda, H.; Sawamura, M. Tyrosinase inhibitory activity of citrus essential oils (2006), J. Agric. Food Chem., 54, 2309-2313.
Organisms: Agaricus bisporus
Substrates and products: L-DOPA + O2 -> ?
Inhibitors (-): citral (noncompetitive inhibitor); geranyl acetate (slight inhibition); kojic acid (mixed inhibition); volatile flavor constituents of Yuzu, Mochiyuzu, Kabosu, Daidai, Naoshichi, Kiyookadaidai, Lisbon lemon, and Eureka lemon essential oils act as inhibitors of diphenolase activity; myrcene (competitive inhibitor); neryl acetate (slight inhibition); Sabinene (slight inhibition)
Ki: 0.32 mM for citral (pH 6.8, 35°C); 2.78 mM for myrcene (pH 6.8, 35°C); 7.75 mM for kojic acid (pH 6.8, 35°C)
Source tissue: commercial preparation
pH optimum: 6.8 (assay at)
Temperature optimum: 25 °C (assay at)
Names used: diphenolase; tyrosinase

Gandia-Herrero, F.; Escribano, J.; Garcia-Carmona, F. Characterization of the activity of tyrosinase on betanidin (2007), J. Agric. Food Chem., 55, 1546-1551.
Organisms: Agaricus bisporus
Substrates and products: betanidin + O2 the structural unit of the violet betacyanins from Lampranthus productus flowers, the reacion is reversible by ascorbic acid addition at pH 5.0 and 4°C; products: betanidin-quinone + H2O; betanidin is a labile compound, overview; products: (not stated)
Metals and ions: Cu2+ copper-containing enzyme
Inhibitors (-): ascorbic acid endogenous ascorbic acid prevents betanidin oxidation, the effect of ascorbic acid on the tyrosinase-mediated catalysis is the reduction of the o-quinone product of the enzymatic reaction back to the corresponding o-diphenol with the concomitant oxidation of ascorbic acid to dehydroascorbic acid
Source tissue: commercial preparation
Temperature optimum: 25 assay at
Names used: diphenolase; monophenol, o-diphenol: oxygen oxidoreductase; More cf. EC 1.14.18.1; polyphenol oxidase; tyrosinase
KM (mM): betanidin degradation steady-state kinetics; 0.66 betanidin pH 6.0
pH Optimum: 5 assay at

Munoz, J.; Garcia-Molina, F.; Varon, R.; Rodriguez-Lopez, J.N.; Garcia-Ruiz, P.A.; Garcia-Casanovas, F.; Tudela, J. Kinetic characterization of the oxidation of chlorogenic acid by polyphenol oxidase and peroxidase. Characteristics of the o-quinone (2007), J. Agric. Food Chem., 55, 920-928.
Organisms: Agaricus bisporus
Substrates and products: 1-tert-butyl-catechol + O2 -> ?; 4-methylcatechol + O2 -> 4-methyl-1,2-benzoquinone + H2O; catechol + 1/2 O2 -> 1,2-benzoquinone + H2O; chlorogenic acid + O2 -> ?; dopamine + O2 -> ?; pyrocatechol + O2 -> ?
KM: kinetics; 0.1 mM for catechol (pH 7.0); 0.12 mM for 4-methylcatechol (pH 7.0); 0.72 mM for dopamine (pH 7.0); 0.87 mM for chlorogenic acid (pH 7.0); 1.3-1.38 mM for chlorogenic acid (pH 4.5, dependent on the assay method); 1.41 mM for 1-tert-butyl-catechol (pH 7.0)
kcat: 121-135 s-1 for chlorogenic acid (pH 4.5, dependent on the assay method); 176 s-1 for chlorogenic acid (pH 7.0); 439 s-1 for dopamine (pH 7.0); 641 s-1 for 1-tert-butyl-catechol (pH 7.0); 842 s-1 for 4-methylcatechol (pH 7.0); 878 s-1 for catechol (pH 7.0)
Source tissue: commercial preparation
pH optimum: 4.5 (assay at); 7 (assay at)
pH range: 4.5-7
Names used: polyphenol oxidase; PPO

Matoba, Y.; Kumagai, T.; Yamamoto, A.; Yoshitsu, H.; Sugiyama, M. Crystallographic evidence that the dinuclear copper center of tyrosinase is flexible during catalysis (2006), J. Biol. Chem., 281, 8981-8990.
Organisms: Beta vulgaris
Protein: red beet
Substrates and products: dopamine + 1/2 O2 -> dopamine quinone + H2O; the enzyme catalyses two different reactions, each using molecular oxygen: the hydroxylation of monophenols to o-diphenols, monophenolase activity, and the oxidation of o-diphenols to o-quinones, diphenolase, overview
Metals and ions: Cu2+ (two Cu2+ ions per catalytic center)
Activators (+): SDS (PPO from membrane shows no diphenolase activity unless it is activated by trypsin or sodium dodecyl sulfate); Trypsin (PPO from membrane shows no diphenolase activity unless it is activated by trypsin or sodium dodecyl sulfate, kinetics of the activation process of latent PPO by trypsin)
KM: kinetics of the activation process of latent PPO by trypsin, Michaelis-Menten mechanism with double intermediate
Localisation: membrane (PPO from membrane shows no diphenolase activity unless it is activated by trypsin or sodium dodecyl sulfate); soluble (solubel PPO isozyme)
Source tissue: root
Post-translational modification: proteolytic modification (PPO from membrane shows no diphenolase activity unless it is roteolytically activated by trypsin, kinetics of the activation process of latent PPO by trypsin at pH 7.0 and 25°C)
Subunits: x * 36000, latent, nonactivated membrane isozyme, SDS-PAGE, x * 32000, trypsin-activated membrane isozyme, SDS-PAGE
Molecular weight: 32000 Da (x * 36000, latent, nonactivated membrane isozyme, SDS-PAGE, x * 32000, trypsin-activated membrane isozyme, SDS-PAGE); 36000 Da (x * 36000, latent, nonactivated membrane isozyme, SDS-PAGE, x * 32000, trypsin-activated membrane isozyme, SDS-PAGE)
pH optimum: 4.5 (latent, nonactivated membrane isozyme); 6.5 (activated membrane isozyme); 6.5-7 (latent, nonactivated soluble isozyme)
pH range: pH profile for the trypsin-activated PPO, pH is a determining factor in the expression of enzyme activity, it alters the ionization state of amino acid side chains or of the substrate, overview
Temperature optimum: 25 °C (assay at)
Names used: diphenolase; cf. EC 1.14.18.1; polyphenol oxidase; PPO; tyrosinase

Olianas, A.; Sanjust, E.; Pellegrini, M.; Rescigno, A. Tyrosinase activity and hemocyanin in the hemolymph of the slipper lobster Scyllarides latus (2005), J. Comp. Physiol. B, 175, 405-411.
Organisms: Scyllarides latus
Protein: mediterranean slipper lobster
Substrates and products: dopamine + O2 -> ?; the purified tyrosinase from hemolymph shows both monophenolase, EC 1.14.18.1, and diphenolase, EC 1.10.3.1, activity and therefore it can be defined as a true tyrosinase, the purified hemocynin does not show any tyrosinase activity
Metals and ions: Cu2+
Activators (+): chymotrypsin (proteolytic 2.5fold activation); Trypsin (proteolytic 3.5fold activation)
Inhibitors (-): kojic acid (99% inhibition of diphenolase activity at 1 mM); papain (proteolytic inactivation); tropolone (97% inhibition of diphenolase activity at 1 mM)
KM: 0.427 mM for dopamine (pH 6.5, 25°C)
kcat: 282 s-1 for dopamine (pH 6.5, 25°C)
Source tissue: hemolymph
Post-translational modification: proteolytic modification (proteolytic activation by trypsin and chymotrypsin, proteolytic inactivation by papain)
Subunits: hexamer (6 * 78000, SDS-PAGE)
Molecular weight: 78000 Da (6 * 78000, SDS-PAGE); 440000 Da (gel filtration)
pH optimum: 6.5 (assay at)
Temperature optimum: 25 °C (assay at)
Purification: native tyrosinase from hemolymph to homogeneity by anion exchange and hydrophobic interaction chromatography
Names used: catecholase; CO; cf. EC 1.14.18.1; o-diphenol: dioxygen oxidoreductase, dehydrogenating; phenoloxidase

Guelcin, I.; Kuefrevioglu, O.I.; Oktay, M. Purification and characterization of polyphenol oxidase from nettle (Urtica dioica L.) and inhibitory effects of some chemicals on enzyme activity (2005), J. Enzyme Inhib. Med. Chem., 20, 297-302.
Organisms: Urtica dioica
Protein: two isozymes
Substrates and products: (+)-catechin + O2 -> ?; 4-methylcatechol + O2 -> 4-methyl-1,2-benzoquinone + H2O; catechol + 1/2 O2 -> 1,2-benzoquinone + H2O; L-dopa + 1/2 O2 -> L-dopaquinone + H2O (i.e. L-3,4-dihydroxyphenylalanine); substrate specificity, overview, activity with phenolic and diphenolic substrates, also performing the reaction of tyrosinase, a ortho-hydroxylation of monophenols, EC 1.14.18.1, and the oxidation of catechols to ortho-quinones, the diphenolase activity, EC 1.10.3.1, overview; pyrogallol + O2 -> ? (low activity)
Inhibitors (-): 2-mercaptoethanol (competitive); benzoic acid (noncompetitive); glutathione (competitive); L-ascorbic acid (competitive); L-cysteine chloride (competitive); salicylic acid (uncompetitive); Sodium azide (noncompetitive); Sodium cyanide (noncompetitive); Sodium diethyl dithiocarbamate (cstrong competitive inhibitor); Sodium metabisulfite (competitive); Thiourea (competitive)
KM: 0.414 mM for catechol (pH 4.5, 25°C); 0.99 mM for (+)-catechin (pH 4.0, 25°C); 1 mM for 1,2,3-benzenetriol (pH 3.5, 25°C); 1.25 mM for 4-methylcatechol (pH 3.5, 25°C); 21.4 mM for L-Dopa (pH 3.5, 25°C)
Specific activity: 42.57 µmol/min/mg (purified enzyme)
pH optimum: 3.5-4.5 (dependent on the substrate, overview)
pH range: 3-5.5
Temperature optimum: 30-65 °C (dependent on the substrate, overview)
Temperature range: 5-80 °C
Thermal stability: 80 °C (purified enzyme, complete inactivation within 3 min)
Purification: native enzyme 17.8fold by (NH4)2SO4 precipitation, dialysis, and ion exchange chromatography
Names used: cf. EC 1.14.18.1; polyphenol oxidase; PPO

Dalmadi, I.; Rapeanu, G.; Van Loey, A.; Smout, C.; Hendrickx, M. Characterization and inactivation by thermal and pressure processing of strawberry (Fragaria ananassa) polyphenol oxidase: a kinetic study (2006), J. Food Biochem., 30, 56-76.
Organisms: Fragaria x ananassa
Protein: cv. Elsanta
Natural substrates and products: catechol + 1/2 O2 -> 1,2-benzoquinone + H2O; PPO oxidizes o-diphenolic compounds to the corresponding o-quinones in the presence of oxygen, subsequently the o-quinones polymerize with other o-quinones, proteins, amino acids etc., resulting in the formation of brown complexes, the enzyme is one of the main enzymes responsible for quality loss in strawberry taste due to phenolic degradation
Substrates and products: PPO oxidizes o-diphenolic compounds to the corresponding o-quinones in the presence of oxygen
Metals and ions: Cu2+ (a copper enzyme)
Inhibitors (-): kinetics of enzyme inactivation by temperature and pressure
KM: thermodynamics and Michaelis-Menten kinetics, modeling in connection with pressure inactivation kinetics, overview; 5.95 mM for catechol (pH 5.0, 25°C)
Specific activity: 24.1 µmol/min/mg (solubilized, crude enzyme); 788.3 µmol/min/mg (partially purified enzyme)
Source tissue: fruit
pH optimum: 5
pH range: 3.5-7 (inactive at pH 3.0 and pH 7.5, half-maximal activity at pH 3.5 and pH 6.2)
Temperature optimum: 25 °C (assay at)
Thermal stability: biphasic thermal inactivation kinetics; 55 °C (10 min, partially purified enzyme, loss of 50% activity); 65 °C (10 min, partially purified enzyme, almost complete inactivation)
Stability: inactivation kinetics under high pressure treatment at different temperatures, modeling in connection with thermal inactivation kinetics, the partially purified enzyme is stable up to a pressure of 400 mPA at 25°C, 5% remaining activity at 800 MPa and 25°C, inactive at 700-900 MPa and 40-50°C, overview
Purification: native enzyme partially, solubilization by Triton X-100 in presence of polyvinyl polypyrrolidone, 32.fold by ammonium sulfate fractionation and dialysis
Names used: phenol oxidase; PPO

Ni Eidhinn, D.M.; Murphy, E.; O'Beirne, D. Polyphenol oxidase from apple (Malus domestica Borkh. cv Bramley’s seedling): purification strategies and characterization (2006), J. Food Sci., 71, C51-C58.
Organisms: Malus domestica
Protein: cv. Bramley’s seedling
Substrates and products: (-)-epicatechin + O2 -> ?; 4-methylcatechol + O2 -> 4-methyl-1,2-benzoquinone + H2O; caffeic acid + O2 -> ?; catechol + 1/2 O2 -> 1,2-benzoquinone + H2O; DL-DOPA + O2 -> dopaquinone + H2O; substrate specificity of the purified enzyme, overview, highest PPO activity occurs with 4-methylcatechol, followed by catechol, pyrogallol, (-)-epicatechin, caffeic acid, and DL-dopa, little or no activity is detected toward the monophenolic compounds ferulic acid, L-tyrosine, and phenol; pyrogallol + O2 -> ?
Specific activity: 227700 µmol/min/mg (highly purified enzyme, substrate catechol)
Source tissue: fruit (ripe)
pH optimum: 6.5 (with substrate catechol)
pH range: 2.5-9
Temperature optimum: 30 °C (with substrate catechol)
Temperature range: 20-80 °C
pH stability: 2.5-3.5 (purified enzyme, most unstable at, less than 10% activity remaining after 2 h); 4.5 (purified enzyme, over 50% activity reamining after 24 h); 5-7.5 (purified enzyme, over 50% activity reamining after 48 h); 5.6-6.5 (purified enzyme, most stable at, over 50% remaining activity after 72 h); 8-8.5 (purified enzyme, over 50% activity reamining after 24 h); 9 (purified enzyme, over 50% activity reamining after 4 h)
Thermal stability: 20-30 °C (72 h, purified enzyme, over 50% activity remaining); 40-50 °C (24 h, purified enzyme, over 50% activity remaining); 60 °C (1 h, purified enzyme, over 50% activity remaining); 70 °C (15 min, purified enzyme, over 50% activity remaining); 80 °C (15 min, purified enzyme, inactivation)
Purification: native enzyme 75.5fold to homogeneity from apples purification in presence of AEBSF and aprotinin by ammonium sulfate fractionation, dialysis, gel filtration, and hydrophobic interaction chromatography, followed by anion exchange and hydroxyapatite chromatography
Names used: polyphenol oxidase; PPO

Garcia-Molina, F.; Penalver, M.J.; Fenoll, L.G.; Rodriguez-Lopez, J.N.; Varon, R.; Gracia-Canovas, F.; Tudela, J. Kinetic study of monophenol and o-diphenol binding to oxytyrosinase (2005), J. Mol. Catal. B, 32, 185-192.
Organisms: Agaricus bisporus, Neurospora crassa, Streptomyces glaucescens
Substrates and products: 2 D-isoproterenol + O2 <=> 2 4-[(1S)-1-hydroxy-2-[(propan-2-yl)amino]ethyl]cyclohexa-3,5-diene-1,2-dione + 2 H2O [Agaricus bisporus]; 3,4-dihydroxyphenyl acetic acid + O2 -> ? [Neurospora crassa, Agaricus bisporus, Streptomyces glaucescens]; 3,4-dihydroxyphenyl propionic acid + O2 <=> ? [Agaricus bisporus]; 3,4-dihydroxyphenyl propionic acid + O2 -> ? [Streptomyces glaucescens]; 4-methylcatechol + O2 -> 4-methyl-1,2-benzoquinone + H2O [Agaricus bisporus, Streptomyces glaucescens]; 5-caffeoyl quinic acid + O2 -> ? (i.e. chlorogenic acid) [Streptomyces glaucescens]; catechol + 1/2 O2 -> 1,2-benzoquinone + H2O [Agaricus bisporus, Streptomyces glaucescens]; chlorogenic acid + O2 -> ? [Streptomyces glaucescens]; D-2-methyl-3,4-dihydroxyphenylalanine + O2 <=> 2-methyldopaquinone + H2O [Agaricus bisporus]; D-dopa + 1/2 O2 -> D-dopaquinone + H2O [Neurospora crassa, Agaricus bisporus, Streptomyces glaucescens]; D-isoproterenol + O2 -> ? [Agaricus bisporus]; DL-2-methyl-3,4-dihydroxyphenylalanine + O2 -> 2-methyldopaquinone + H2O (the L-isomer is preferred) [Agaricus bisporus]; DL-DOPA + O2 -> dopaquinone + H2O (i.e. DL-3,4-dihydroxyphenylalanine, the L-isomer is preferred) [Neurospora crassa, Agaricus bisporus, Streptomyces glaucescens]; DL-isoproterenol + O2 -> ? (the L-isomer is preferred) [Agaricus bisporus]; dopamine + O2 -> ? [Neurospora crassa, Agaricus bisporus, Streptomyces glaucescens]; L-2-methyl-3,4-dihydroxyphenylalanine + O2 <=> 2-methyldopaquinone + H2O [Agaricus bisporus]; L-3,4-dihydroxyphenylalanine methyl ester + 1/2 O2 -> L-dopaquinone methyl ester + H2O [Agaricus bisporus]; L-tyrosine + L-dopa + O2 -> L-dopa + dopaquinone + H2O [Neurospora crassa, Streptomyces glaucescens]; the enzyme catalyzes the hydroxylation of monophenols to o-diphenols, monophenolase activity EC 1.14.18.1, and the oxidation of the o-diphenols to o-quinones, diphenolase activity EC 1.10.3.1, cross-reaction analysis, overview [Neurospora crassa, Agaricus bisporus, Streptomyces glaucescens]; pyrogallol + O2 -> ? [Agaricus bisporus]; tert-butylcatechol + O2 -> ? [Agaricus bisporus, Streptomyces glaucescens]
Metals and ions: Cu2+ (copper enzyme) [Neurospora crassa, Agaricus bisporus, Streptomyces glaucescens]
KM: detailed kinetics, overview [Neurospora crassa, Agaricus bisporus, Streptomyces glaucescens]; 0.28 mM for dopamine [Neurospora crassa]; 0.3 mM for catechol [Agaricus bisporus]; 0.38 mM for D-Dopa [Neurospora crassa]; 0.57 mM for L-3,4-dihydroxyphenylalanine methyl ester [Agaricus bisporus]; 0.74 mM for chlorogenic acid [Streptomyces glaucescens]; 0.8 mM for L-Dopa [Agaricus bisporus]; 0.91 mM for tert-butylcatechol [Streptomyces glaucescens]; 1.04 mM for L-Dopa [Neurospora crassa]; 1.05 mM for 3,4-dihydroxyphenyl propionic acid [Streptomyces glaucescens]; 1.16 mM for 3,4-Dihydroxyphenyl acetic acid [Streptomyces glaucescens]; 1.89 mM for 3,4-dihydroxyphenyl propionic acid [Agaricus bisporus]; 1.9 mM for 4-methylcatechol [Streptomyces glaucescens]; 2.16 mM for 1,2,3-benzenetriol [Agaricus bisporus]; 2.2 mM for dopamine [Agaricus bisporus]; 2.36 mM for 4-methylcatechol [Agaricus bisporus]; 2.8 mM for tert-butylcatechol [Agaricus bisporus]; 4.4 mM for 3,4-Dihydroxyphenyl acetic acid [Neurospora crassa]; 4.5 mM for catechol [Streptomyces glaucescens]; 4.5 mM for D-Dopa [Agaricus bisporus]; 5.1 mM for 3,4-Dihydroxyphenyl acetic acid [Agaricus bisporus]; 5.77 mM for L-Dopa [Streptomyces glaucescens]; 6.8 mM for L-2-methyl-3,4-dihydroxyphenylalanine [Agaricus bisporus]; 7.1 mM for L-isoproterenol [Agaricus bisporus]; 8 mM for D-2-methyl-3,4-dihydroxyphenylalanine [Agaricus bisporus]; 11.9 mM for dopamine [Streptomyces glaucescens]; 15.02 mM for D-Dopa [Streptomyces glaucescens]; 18.1 mM for D-isoproterenol [Agaricus bisporus]
kcat: 29.4 s-1 for L-isoproterenol [Agaricus bisporus]; 29.8 s-1 for D-isoproterenol [Agaricus bisporus]; 35.5 s-1 for L-3,4-dihydroxyphenylalanine methyl ester [Agaricus bisporus]; 44.3 s-1 for L-2-methyl-3,4-dihydroxyphenylalanine [Agaricus bisporus]; 44.3 s-1 for D-2-methyl-3,4-dihydroxyphenylalanine [Agaricus bisporus]; 107.4 s-1 for L-Dopa [Agaricus bisporus]; 107.4 s-1 for D-Dopa [Agaricus bisporus]; 142 s-1 for 3,4-Dihydroxyphenyl acetic acid [Streptomyces glaucescens]; 184 s-1 for D-Dopa [Streptomyces glaucescens]; 340 s-1 for D-Dopa [Neurospora crassa]; 395 s-1 for catechol [Streptomyces glaucescens]; 439 s-1 for dopamine [Agaricus bisporus]; 533 s-1 for 3,4-Dihydroxyphenyl acetic acid [Agaricus bisporus]; 553.5 s-1 for 3,4-dihydroxyphenyl propionic acid [Agaricus bisporus]; 631.6 s-1 for 3,4-Dihydroxyphenyl acetic acid [Agaricus bisporus]; 641.8 s-1 for tert-butylcatechol [Agaricus bisporus]; 785 s-1 for chlorogenic acid [Streptomyces glaucescens]; 841.6 s-1 for 4-methylcatechol [Agaricus bisporus]; 850 s-1 for 3,4-Dihydroxyphenyl acetic acid [Neurospora crassa]; 875 s-1 for dopamine [Streptomyces glaucescens]; 877.6 s-1 for catechol [Agaricus bisporus]; 1070 s-1 for L-Dopa [Neurospora crassa]; 1263 s-1 for 1,2,3-benzenetriol [Agaricus bisporus]; 1350 s-1 for dopamine [Neurospora crassa]; 1445 s-1 for L-Dopa [Streptomyces glaucescens]; 1830 s-1 for 3,4-dihydroxyphenyl propionic acid [Streptomyces glaucescens]; 2340 s-1 for 4-methylcatechol [Streptomyces glaucescens]; 3320 s-1 for tert-butylcatechol [Streptomyces glaucescens]
Names used: mettyrosinase [Neurospora crassa, Agaricus bisporus, Streptomyces glaucescens]; cf. 1.14.18.1 [Neurospora crassa, Agaricus bisporus]; cf. EC 1.14.18.1 [Streptomyces glaucescens]; o-diphenolase [Neurospora crassa, Agaricus bisporus, Streptomyces glaucescens]; oxytyrosinase [Neurospora crassa, Agaricus bisporus, Streptomyces glaucescens]